2,3,3',4',6-pentachlorobiphenyl
Rattus norvegicus, Comparative Toxicogenomics Database, MeSH C032903

Interactions in context:
- [2,5,2',5'-tetrachlorobiphenyl co-treated with 2,2',3,5',6-pentachlorobiphenyl co-treated with 2,4,5,2',5'-pentachlorobiphenyl co-treated with 2,3,3',4',6-pentachlorobiphenyl co-treated with 2,3',4,4',5-pentachlorobiphenyl co-treated with 2,2',3',4,4',5-hexachlorobiphenyl co-treated with 2,4,5,2',4',5'-hexachlorobiphenyl] results in increased expression of ABCC3 mRNA (PMID 29142165)
- [2,5,2',5'-tetrachlorobiphenyl co-treated with 2,2',3,5',6-pentachlorobiphenyl co-treated with 2,4,5,2',5'-pentachlorobiphenyl co-treated with 2,3,3',4',6-pentachlorobiphenyl co-treated with 2,3',4,4',5-pentachlorobiphenyl co-treated with 2,2',3',4,4',5-hexachlorobiphenyl co-treated with 2,4,5,2',4',5'-hexachlorobiphenyl] results in increased expression of SLC7A5 mRNA (PMID 29142165)
- [2,5,2',5'-tetrachlorobiphenyl co-treated with 2,2',3,5',6-pentachlorobiphenyl co-treated with 2,4,5,2',5'-pentachlorobiphenyl co-treated with 2,3,3',4',6-pentachlorobiphenyl co-treated with 2,3',4,4',5-pentachlorobiphenyl co-treated with 2,2',3',4,4',5-hexachlorobiphenyl co-treated with 2,4,5,2',4',5'-hexachlorobiphenyl] results in increased expression of SLCO1A2 mRNA (PMID 29142165)
